LILRB4
Organism: Homo sapiens
Protein name: Leukocyte immunoglobulin-like receptor subfamily B member 4

Ligands in cell-cell communication lists:
- LAIR1 (Leukocyte-associated immunoglobulin-like receptor 1): listed by CellChatDB v2, CellPhoneDB v5, ConnectomeDB2025, ICELLNET v2; LAIR1 signalling; cell-cell contact; receptor-receptor; HLA recognition; PMID 19283782
- APOE (Apolipoprotein E): listed by ConnectomeDB2025; PMID 30333625
- CNTFR (Ciliary neurotrophic factor receptor subunit alpha): listed by Cellinker (via LIANA)
- LGALS8 (Galectin-8): listed by ConnectomeDB2025; PMID 38232701